MNXR117367: reaction in the MetaNetX namespace

Reaction: (9Z,12Z,15Z)-octadecatrienoate (MNXM1108303) + a reduced flavin (MNXM728238) + O2 (MNXM735438) = an oxidized flavin (MNXM729100) + A-12(13)-EpODE (MNXM9679) + H2O (WATER)
Not balanced or not checked.
EC numbers: 1.14.14.M33

The same reaction in each source database:
- MetaCyc RXN-12138: alpha-linolenate + dioxygen + a reduced [NADPH-hemoprotein reductase] => (9Z,15Z)-12,13-epoxy-octadeca-9,15-dienoate + an oxidized [NADPH-hemoprotein reductase] + H2O
